Pathway: protein lipoylation via endogenous pathway
Organism: Agrobacterium fabrum (strain C58 / ATCC 33970) (Agrobacterium tumefaciens (strain C58))

Class: Protein modification

Sub-pathway: protein N(6)-(lipoyl)lysine from octanoyl-[acyl-carrier-protein]
Step 1 of 2: Octanoyltransferase, gene lipB (Atu1556), UniProt Q8UF44, EC 2.3.1.181
  octanoyl-[ACP] + L-lysyl-[protein] = N(6)-octanoyl-L-lysyl-[protein] + holo-[ACP] + H(+) [RHEA:17665]
  Location: Cytoplasm
  Function: Catalyzes the transfer of endogenously produced octanoic acid from octanoyl-acyl-carrier-protein onto the lipoyl domains of lipoate-dependent enzymes. Lipoyl-ACP can also act as a substrate although octanoyl-ACP is likely to be the physiological substrate.
  Evidence for the pathway: by sequence model
Step 2 of 2: Lipoyl synthase, gene lipA (Atu1436), UniProt Q8UFG1, EC 2.8.1.8
  [[Fe-S] cluster scaffold protein carrying a second [4Fe-4S](2+) cluster] + N(6)-octanoyl-L-lysyl-[protein] + 2 oxidized [2Fe-2S]-[ferredoxin] + 2 S-adenosyl-L-methionine + 4 H(+) = [[Fe-S] cluster scaffold protein] + N(6)-[(R)-dihydrolipoyl]-L-lysyl-[protein] + 4 Fe(3+) + 2 hydrogen sulfide + 2 5'-deoxyadenosine + 2 L-methionine + 2 reduced [2Fe-2S]-[ferredoxin] [RHEA:16585]
  Cofactors: [4Fe-4S] cluster
  Location: Cytoplasm
  Evidence for the pathway: by sequence model
